A compound

## Properties
* Formula: C19H21N7O6
* Exact mass: 443.1553
* Mol weight: 443.41

## Reactions
* Tetrahydrofolate + NAD+ <=> this compound + NADH + H+ (R00936, EC 1.5.1.3)
* Tetrahydrofolate + NADP+ <=> this compound + NADPH + H+ (R00939, EC 1.5.1.3)
* 5,10-Methylenetetrahydrofolate + dCMP <=> this compound + Deoxy-5-methylcytidylate (R01670, EC 2.1.1.54)
* dUMP + 5,10-Methylenetetrahydrofolate <=> this compound + dTMP (R02101, EC 2.1.1.45)
* this compound + NAD+ <=> Folate + NADH + H+ (R02235, EC 1.5.1.3)
* this compound + NADP+ <=> Folate + NADPH + H+ (R02236, EC 1.5.1.3)
* ATP + Dihydropteroate + L-Glutamate <=> ADP + Orthophosphate + this compound (R02237, EC 6.3.2.12, 6.3.2.17)
* ATP + Formate + this compound <=> ADP + Orthophosphate + 10-Formyldihydrofolate (R02238, EC 6.3.4.17)

## Pathways
* One carbon pool by folate (map00670)
* Folate biosynthesis (map00790)
* Biosynthesis of phenylpropanoids (map01061)
* Metabolic pathways (map01100)
* Biosynthesis of cofactors (map01240)
* Antifolate resistance (map01523)
* Folate transport and metabolism (map04981)

## Modules
* Tetrahydrofolate biosynthesis, GTP => THF (M00126)
* Tetrahydrofolate biosynthesis, mediated by ribA and trpF, GTP => THF (M00840)
* Tetrahydrofolate biosynthesis, mediated by PTPS, GTP => THF (M00841)

## Networks
* Folate metabolism (nt06038)

The compound described above: Dihydrofolate
KEGG compound C00415
Also called: Dihydrofolic acid; 7,8-Dihydrofolate; 7,8-Dihydrofolic acid; 7,8-Dihydropteroylglutamate

## Cross-references
* CAS: 4033-27-6
* PubChem: 3705
* ChEBI: 15633
* KNApSAcK: C00007248
* PDB-CCD: DHF[PDBj]
* J-GLOBAL: J373.767E
